Kinetic measurements of one enzymatic reaction
Sus scrofa: isocitrate dehydrogenase (NADP+) (EC 1.1.1.42).
  forward direction; recombinant; pH 7.4, 25 °C; kcat/Km(NADP+) 5.96e-06 M^-1 s^-1, concentration(Mn2+) 0.002 M, Vmax 0.000715 ± 1.667e-05 mol s^-1 g^-1, Km(NADP+) 5.59e-06 ± 4.2e-07 M, concentration(Isocitrate) 0.004 M
  forward direction; recombinant; pH 7.4, 25 °C; concentration(NADP+) 0.0001 M, Vmax 0.000715 ± 1.667e-05 mol s^-1 g^-1, concentration(Mn2+) 0.002 M, Km(Isocitrate) 8.37e-06 ± 9.6e-07 M
  forward direction; recombinant; pH 7.4, 25 °C; Vmax 0.000715 ± 1.667e-05 mol s^-1 g^-1, Km(Mn2+) 3.3e-07 ± 6e-08 M, concentration(NADP+) 0.0001 M, concentration(Isocitrate) 0.004 M

Reaction: Isocitrate + NADP+ <-> 2-Oxoglutarate + NADPH + CO2 (SABIO-RK)